Candidate Homo sapiens genes, from OCR of the figure and alias matching: EGF, GRB2, ELK1, SRF

Caption: Microarray data from luteolin-treated PC-3 cells (17.5 µM for 6 hours) relative to controls described in detail in Shoulars et al, J Steroid Biochem Mol Biol,118: 41–50, 2010 were analyzed with Ingenuity Analysis Software. A number of genes in the pathway were significantly (p<0.01) upregulated (shaded) or downregulated (dotted) by luteolin treatment. The numbers adjacent to the gene symbols are the Luteolin-induced change in gene expression as a percent of EtOH controls (100%). Regulated genes were as follows: EGFR (Epidermal growth factor receptor (erythroblastic leukemia viral (v-erb-b) oncogene homolog, avian); AffyID 201983_ s at, Entrez Gene 1956, -1.69 fold change, adjusted P value = 0.001459), JNK1 (Mitogen-activated protein kinase 8; AffyID 229664_at, Entrez Gene 5599, -1.75 fold change, adjusted P value = 0.007131), MKK4 (MAP2K; Mitogen-activated protein kinase kinase 4, AffyID 203266_s at, Entrez Gene 6416, -1.82 fold change, adjusted P value = 0.000685), RasGAP (Ras-GTPase-activating protein SH3-domain-binding protein, AffyID 225007_at, Entrez Gene 10146, -1.72 fold change, adjusted P value = 0.013305), SOS (Son of sevenless homolog 1 (Drosophila), AffyID 227426_at, Entrez Gene 6654, -1.69 fold change, adjusted P value = 0.003924), c-FOS (v-fos FBJ murine osteosarcoma viral oncogene homolog, AffID 209189_at, Entrez Gene 2353, 2.95 fold change, adjusted P value = 0.036354).
Paper: Luteolin and gefitinib regulation of EGF Signaling Pathway and Cell Cycle Pathway genes in PC-3 human prostate cancer cells. Barry M. Markaverich, et al. J Steroid Biochem Mol Biol. ;122(4):219-231. PMC2949446, F1
Pathway figure: Luteolin and gefitinib regulation of EGF Signaling Pathway and Cell Cycle Pathway genes in PC-3 human prostate cancer cells
